Organism: Homo sapiens

Regulation collected from pathway and interaction resources:
- Signalling regulators without a cited paper, each activates [this gene product]: PLG [Wang]
- FOSB+JUN complex induces transcription of [this gene product] [DoRothEA-A, ExTRI, HTRI, NTNU.Curated, TRRUST; PMID 10807873, 11444842, 12622720, 15702969, 22652451]
- FOSB+JUNB complex induces transcription of [this gene product] [DoRothEA-A, ExTRI, HTRI, NTNU.Curated, TRRUST; PMID 10807873, 11444842, 12622720, 15702969, 22652451]
- FOSB+JUND complex induces transcription of [this gene product] [DoRothEA-A, ExTRI, HTRI, NTNU.Curated, TRRUST; PMID 10807873, 11444842, 12622720, 15702969, 22652451]
- FOSL1+JUN complex induces transcription of [this gene product] [DoRothEA-A, ExTRI, HTRI, NTNU.Curated, TRRUST; PMID 10807873, 11444842, 12622720, 15702969, 22652451]
- FOSL1+JUNB complex induces transcription of [this gene product] [DoRothEA-A, ExTRI, HTRI, NTNU.Curated, TRRUST; PMID 10807873, 11444842, 12622720, 15702969, 22652451]
- FOSL1+JUND complex induces transcription of [this gene product] [DoRothEA-A, ExTRI, HTRI, NTNU.Curated, TRRUST; PMID 10807873, 11444842, 12622720, 15702969, 22652451]
- FOSL2+JUN complex induces transcription of [this gene product] [DoRothEA-A, ExTRI, HTRI, NTNU.Curated, TRRUST; PMID 10807873, 11444842, 12622720, 15702969, 22652451]
- FOSL2+JUNB complex induces transcription of [this gene product] [DoRothEA-A, ExTRI, HTRI, NTNU.Curated, TRRUST; PMID 10807873, 11444842, 12622720, 15702969, 22652451]
- FOSL2+JUND complex induces transcription of [this gene product] [DoRothEA-A, ExTRI, HTRI, NTNU.Curated, TRRUST; PMID 10807873, 11444842, 12622720, 15702969, 22652451]
- FOS+JUN complex induces transcription of [this gene product] [DoRothEA-A, ExTRI, HTRI, NTNU.Curated, TRRUST; PMID 10807873, 11444842, 12622720, 15702969, 22652451]
- FOS+JUNB complex induces transcription of [this gene product] [DoRothEA-A, ExTRI, HTRI, NTNU.Curated, TRRUST; PMID 10807873, 11444842, 12622720, 15702969, 22652451]
- FOS+JUND complex induces transcription of [this gene product] [DoRothEA-A, ExTRI, HTRI, NTNU.Curated, TRRUST; PMID 10807873, 11444842, 12622720, 15702969, 22652451]
- JUN complex induces transcription of [this gene product] [DoRothEA-A, ExTRI, HTRI, NTNU.Curated, TRRUST; PMID 10807873, 11444842, 12622720, 15702969, 22652451]
- JUN (Transcription factor Jun) induces transcription of [this gene product] [DoRothEA-A, HTRI, HTRIdb, NTNU.Curated, RegNetwork, TRED, TRRUST, DoRothEA confidence A; PMID 10807873, 11444842, 12622720, 15702969, 22652451]
- JUNB complex induces transcription of [this gene product] [DoRothEA-A, ExTRI, HTRI, NTNU.Curated, TRRUST; PMID 10807873, 11444842, 12622720, 15702969, 22652451]
- JUNB+JUND complex induces transcription of [this gene product] [DoRothEA-A, ExTRI, HTRI, NTNU.Curated, TRRUST; PMID 10807873, 11444842, 12622720, 15702969, 22652451]
- JUND complex induces transcription of [this gene product] [DoRothEA-A, ExTRI, HTRI, NTNU.Curated, TRRUST; PMID 10807873, 11444842, 12622720, 15702969, 22652451]
- JUN+JUNB complex induces transcription of [this gene product] [DoRothEA-A, ExTRI, HTRI, NTNU.Curated, TRRUST; PMID 10807873, 11444842, 12622720, 15702969, 22652451]
- JUN+JUND complex induces transcription of [this gene product] [DoRothEA-A, ExTRI, HTRI, NTNU.Curated, TRRUST; PMID 10807873, 11444842, 12622720, 15702969, 22652451]
- EGR1 (Early growth response protein 1) represses transcription of [this gene product] [ExTRI, NTNU.Curated; PMID 10364249]
- FOSL1 (Fos-related antigen 1) induces transcription of [this gene product] [HTRI, HTRIdb, DoRothEA confidence D; PMID 12622720]
- JUND (Transcription factor JunD) induces transcription of [this gene product] [HTRI, HTRIdb, DoRothEA confidence D; PMID 12622720]
- PPARG (Peroxisome proliferator-activated receptor gamma) represses transcription of [this gene product] [GEREDB, NTNU.Curated; PMID 16127159]
- RELA (Transcription factor p65) induces transcription of [this gene product] [TRRUST, DoRothEA confidence D; PMID 20051654]
- Transcription factors without a cited paper, each regulates transcription of [this gene product]: PPARA [TFe, DoRothEA confidence A]

Intercellular roles and location: ecm, ecm regulator, extracellular, intracellular, receptor, secreted, secreted enzyme, secreted peptidase

Target: MMP12
Identifier: P39900
Protein name: Macrophage metalloelastase